ClaM1, SAM-dependent N-methyltransferase (MITE MITE0000543; uniprot G3K6K4, genpept AEO12715.1)

Organism: Streptomyces uncialis
Cluster: caldoniamide A, cladoniamide B, cladoniamide C7, cladoniamide D (MIBiG BGC0001334)
Cofactors: SAM
SAM-dependent N-methyltransferase of cladoniamide biosynthesis. Methylates the imide nitrogen (N6) of an indolocarbazole C4c/C7a diol and of an indolo-oxazino-carbazole shunt metabolite.

Reaction 1: methylation. N6-methylation of an indolocarbazole C4c/C7a diol to give the N-methyl diol
  O=C1NC(=O)C2(O)c3c([nH]c4ccccc34)-c3[nH]c4ccccc4c3C12O => CN1C(=O)C2(O)c3c([nH]c4ccccc34)-c3[nH]c4ccccc4c3C2(O)C1=O (converted further by ClaX2 and ClaM3 to cladoniamides) [intermediate]
  reaction SMARTS: [#7H:1]1-[#6:2](=[#8:3])-[#6X4:4](-[#8H:5])-[#6X4:6](-[#8H:7])-[#6:8]1=[#8:9]>>[#6]-[#7:1]1-[#6:2](=[#8:3])-[#6X4:4](-[#8H:5])-[#6X4:6](-[#8H:7])-[#6:8]1=[#8:9]
  evidence: Heterologous expression, In vitro assay, Knock-out studies; doi:10.1021/cb500728h
Reaction 2: methylation. N-methylation of an indolo-oxazino-carbazole metabolite derived from the C4c/C7a diol
  O=c1[nH]c(=O)c2c(o1)c1c3ccccc3[nH]c1c1[nH]c3ccccc3c12 => Cn1c(=O)oc2c(c1=O)c1c3ccccc3[nH]c1c1[nH]c3ccccc3c12 (N-methylated shunt metabolite)
  reaction SMARTS: [#7H:1]1~[#6:2](=[#8:3])~[#8:4]~[#6:5]~[#6:6]~[#6:7]1=[#8:8]>>[#6]-[#7:1]1~[#6:2](=[#8:3])~[#8:4]~[#6:5]~[#6:6]~[#6:7]1=[#8:8]
  evidence: In vitro assay; doi:10.1021/cb500728h

References: doi:10.1021/cb500728h